H2AX: pathway-derived functional interactions
Reactome functional interaction network. Organism: Homo sapiens.

H2AX acts on [activation, same complex, shared input] DCLRE1C.
H2AX acts on [activation] TRIM28.
H2AX acts on [catalysis, shared input] RPS27A, SUMO1, SUMO2, UBA52, UBB, UBC, UBE2I.
H2AX acts on [catalysis] EYA1, EYA2.
H2AX acts on and is acted on by [activation, catalysis, same complex, shared input] CHEK2, SMC1A, SMC3.
H2AX acts on and is acted on by [catalysis, same complex, shared input] H3-4, H4C1, RAD21, REC8, SMC1B, STAG1, STAG2, STAG3, SYCP2, SYCP3.
H2AX acts on and is acted on by [catalysis] EYA3.
H2AX is acted on by [activation, catalysis, same complex, shared input] BRCA1.
H2AX is acted on by [activation, same complex, shared input] ATM, MRE11, NBN, RAD50, UBE2N.
H2AX is acted on by [activation] MND1, PSMC3IP, RAD51C, TEX15.
H2AX is acted on by [catalysis, same complex, shared input] ATR.
H2AX is acted on by [catalysis, shared input] HIRA, NPM2.
H2AX is acted on by [catalysis] AICDA, BAZ1B, PPP5C, RNF4, SMARCA5, UNG.
H2AX is acted on by [expression control] TAF1, TBP, YY1.
H2AX is functionally linked, without direction, to [same complex, shared input] ABRAXAS1, APBB1, BABAM1, BABAM2, BARD1, BRCA2, BRCC3, CDK4, DMC1, FANCD2, FANCI, H1-8, H3-3A, HERC2, KAT5, KDM4A, KDM4B, MAPK8, MDC1, METTL23, NSD2, PAXIP1, PIAS4, RAD51, RIF1, RNF168, RNF8, RPA1, RPA2, RPA3, STPG4, TET3, TP53BP1, UBE2V2, UIMC1.
H2AX is functionally linked, without direction, to [shared input] BLM, CTBP1, MSH4, MSH5, RBBP8, TOP3A, XRCC5, XRCC6.